Reaction: quercetin (MNXM620) + O2 (MNXM735438) = Acceptor (MNXM8975) + 2 H2O (WATER)
Not balanced or not checked.
Compounds:
- quercetin (MNXM620; chebi:57694), C15H9O7, charge -1, SMILES O=C1C(O)=C(C2=CC(O)=C(O)C=C2)OC2=C1C(O)=CC([O-])=C2
- O2 (MNXM735438; chebi:15379), O2, charge 0, SMILES O=O
- Acceptor (MNXM8975; keggC:C00028)
- H2O (WATER; mnx:WATER), H2O, charge 0, SMILES [H]O[H]

The same reaction in each source database:
- SABIO-RK: O2 + Quercetin = 2 H2O + Oxidized donor

Names: laccase
EC numbers: 1.10.3.2 (laccase)
Source identifiers: SABIO-RK 15787
MetaNetX MNXR195171
